Organism: Homo sapiens
Assembly: Heterohexamer

Components:
1. RBX1 (E3 ubiquitin-protein ligase RBX1, UniProt P62877), 2 copies
2. CUL3 (Cullin-3, UniProt Q13618), 2 copies
3. KLHL10 (Kelch-like protein 10, UniProt Q6JEL2), 2 copies

EC: 2.3.2.32
Reactome: R-HSA-976101
Evidence: biological system reconstruction evidence based on inference from background scientific knowledge used in manual assertion (ECO:0005547)
References: PMID 24959344, PMID 35580799, PMID 29249570

Complex: CRL3 E3 ubiquitin ligase complex, KLHL10 variant
Complex Portal accession: CPX-8087
Also called: CRL3-KLHL10 complex; BCR E3 ubiquitin ligase complex, KLHL10 variant

E3 ubiquitin ligase which catalyzes the transfer of ubiquitin from an E2 enzyme to a substrate bound to a substrate receptor by promoting the formation of an isopeptide bond between the Ub carboxy-terminus and specific lysine side chains on the substrate. The complex appears to function specifically in the testis to mediate protein ubiquitination during spermiogenesis.

Properties: The cullin protein (CUL3) acts as an assembly factor that provides a scaffold for assembly of a RING box-domain protein (RBX1) and a BTB (Bric-a-brac, Tramtrack, and Broad) domain-containing proteins as substrate receptor. The BTB adaptor domain dimerizes and recruits two CUL3 subunits into the CRL3 complex via an 8 amino acid N-terminal extension sequence of CUL3 which enables binding to the 3-box, a two-helix extension of the BTB domain, in a hydrophobic groove centrally located between the BTB and BACK domains of the adaptor. The BTB-containing proteins typically host a second protein-protein interaction domain, so that a single subunit functions as both adaptor and substrate-recognition module.

Gene Ontology: Cul3-RING ubiquitin ligase complex (GO:0031463); ubiquitin protein ligase activity (GO:0061630); proteasome-mediated ubiquitin-dependent protein catabolic process (GO:0043161); ubiquitin binding (GO:0043130)